A KEGG ortholog group

Pathways:
  Cytokine-cytokine receptor interaction (map04060)
  Signaling pathways regulating pluripotency of stem cells (map04550)
  JAK-STAT signaling pathway (map04630)
  TNF signaling pathway (map04668)

Functional classification:
  KEGG Orthology (KO) > Brite Hierarchies > Protein families: signaling and cellular processes > Cytokines and neuropeptides
  Cytokines and neuropeptides > Cytokines > CSF and other factors

Name of this ortholog: leukemia inhibitory factor
KEGG ortholog K05419
Symbol: LIF

Genes in model organisms:
  Homo sapiens (human): LIF
  Mus musculus (house mouse): Lif
  Rattus norvegicus (rat): Lif

References:
  White UA and Stephens JM. The gp130 receptor cytokine family: regulators of adipocyte development and function. Curr Pharm Des 17:340-6 (2011) doi:10.2174/138161211795164202
  Moreau JF et al. Leukaemia inhibitory factor is identical to the myeloid growth factor human interleukin for DA cells. Nature 336:690-2 (1988) PMID:3143918
